Reaction: 10-Hydroxy-octadec-12Z-enoate-9-beta-D-glucuronide + UDP = UDP-alpha-D-glucuronate + 9,10-dihydroxy-(12Z)-octadecenoate + H(+)
Mass and charge balanced.

The same reaction in each source database:
- BiGG: H+ + UDP C9H11N2O12P2 + 10-hydroxy-octadec-12Z-enoate-9-beta-D-glucuronide = UDP-D-glucuronate + 9,10-hydroxyoctadec-12(Z)-enoate

Names: RE3265

Source identifiers: BiGG RE3265R
MetaNetX MNXR103859
